MNXR183177: acetyl-CoA:polysialic-acid O-acetyltransferase

Reaction: acetyl-CoA (MNXM1104266) + Poly(sialoside) (MNXM77484) = CoA (MNXM727276) + Polysialic acid acetylated at O-9 (MNXM741157)
Not balanced or not checked.
Compounds:
- acetyl-CoA (MNXM1104266; chebi:57288), C23H34N7O17P3S, charge -4, SMILES CC(=O)SCCNC(=O)CCNC(=O)[C@H](O)C(C)(C)COP(=O)([O-])OP(=O)([O-])OC[C@H]1O[C@@H](N2C=NC3=C2N=CN=C3N)[C@H](O)[C@@H]1OP(=O)([O-])[O-]
- Poly(sialoside) (MNXM77484; seedM:cpd12069)
- CoA (MNXM727276; chebi:57287), C21H32N7O16P3S, charge -4, SMILES CC(C)(COP(=O)([O-])OP(=O)([O-])OC[C@H]1O[C@@H](N2C=NC3=C2N=CN=C3N)[C@H](O)[C@@H]1OP(=O)([O-])[O-])[C@@H](O)C(=O)NCCC(=O)NCCS
- Polysialic acid acetylated at O-9 (MNXM741157; seedM:cpd13333)

The same reaction in each source database:
- ModelSEED rxn39798 (acetyl-CoA:polysialic-acid O-acetyltransferase): Acetyl-CoA + Poly(sialoside) = CoA + Polysialic acid acetylated at O-9
